N1-citryl-N3-decanoyl-N3-hydroxy-1,3-diaminopropane (cpd32991) in ModelSEED biochemistry

formula C19H32N2O8, charge -2, mass 416.47; SMILES CCCCCCCCCC(=O)N(O)CCCNC(=O)CC(O)(CC(=O)[O-])C(=O)[O-]; InChIKey FZEQQWTVPAXZBQ-UHFFFAOYSA-L

MetaCyc CPD-21012

Formed in:
- ATP + Citrate + N3-decanoyl-N3-hydroxy-1,3-diaminopropane <=> PPi + AMP + H+ + N1-citryl-N3-decanoyl-N3-hydroxy-1,3-diaminopropane (rxn48383)
Consumed in:
- ATP + L-2,4-Diaminobutyrate + N1-citryl-N3-decanoyl-N3-hydroxy-1,3-diaminopropane <=> PPi + AMP + H+ + N5-2,4-diaminobutanoate-N1-citryl-N3-decanoyl-N3-hydroxy-1,3-diaminopropane (rxn42563)